Pathway: phosphatidylethanolamine biosynthesis
Organism: Chlamydia trachomatis serovar A (strain ATCC VR-571B / DSM 19440 / HAR-13)

Class: Phospholipid metabolism

Sub-pathway: phosphatidylethanolamine from CDP-diacylglycerol
Step 2 of 2: Phosphatidylserine decarboxylase proenzyme, gene psd (CTA_0760), UniProt Q3KKZ5, EC 4.1.1.65
  a 1,2-diacyl-sn-glycero-3-phospho-L-serine + H(+) = a 1,2-diacyl-sn-glycero-3-phosphoethanolamine + CO2 [RHEA:20828]
  Cofactors: pyruvate
  Location: Cell membrane; Peripheral membrane protein
  Function: Catalyzes the formation of phosphatidylethanolamine (PtdEtn) from phosphatidylserine (PtdSer).
  Evidence for the pathway: by sequence model
